# G-protein-coupled receptor (GPCR)
Organism: Homo sapiens
Source: TCDB, family

Members (140):
- A1L485, ACKR1, ACKR2, ADCYAP1R1, ADGRB2, ADGRB3, ADGRE1, ADGRE5, ADGRG2, ADGRL2, ADGRL3, ADGRL4, ADGRV1, ADORA1, ADORA2A, ADRA2A, ADRB1, ADRB2, AGTR1, AGTR2, APLNR, AVPR1B, AVPR2, BDKRB2, C5AR1, CALCR, CALCRL, CASR, CELSR1, CMKLR1, CNR1, CNR2, CRHR1, CXCR4, CYSLTR1, DRD2, DRD3, F2R, F2RL1, FFAR1, FFAR2, FFAR3, FFAR4, FPR2, FSHR, FZD1, GABBR2, GCGR, GHRHR, GHSR
- GIPR, GLP1R, GNRHR, GPBAR1, GPER1, GPR107, GPR108, GPR139, GPR143, GPR156, GPR158, GPR160, GPR161, GPR179, GPR18, GPR183, GPR20, GPR3, GPR35, GPR37, GPR39, GPR4, GPR68, GPRC5C, GPRC6A, GRM1, GRM2, GRM5, HCAR1, HCAR3, HTR1A, HTR1B, HTR2A, HTR2B, HTR4, KISS1R, LPAR2, LPAR4, LTB4R, MC2R, MC4R, MCHR1, MRGPRF, MTNR1A, NMUR1, NPBWR2, NPSR1, NPY2R, NTSR1, NTSR2
- OPN1LW, OPN4, OPRK1, OPRM1, OR1E1, OR2AG1, OR51E2, OXTR, P2RY1, P2RY12, P2RY14, P2RY2, PROKR1, PTAFR, PTGER1, PTGER3, PTH1R, Q6IMJ8, RHO, RXFP1, RXFP3, S1PR1, SCTR, SFRP1, SMO, SSTR1, SSTR3, TAS1R1, TAS1R2, TAS1R3, TAS2R19, TAS2R38, TAS2R46, TMEM145, TMEM87A, TMEM87B, TRHR, TSHR, VIPR1, VN1R1